Regulon: BCR1 regulon
Organism: Candida parapsilosis CDC317
Source: YEASTRACT+ (part 2 of 2)
Targets: 3417 genes: 0 with DNA binding evidence, 3417 with expression evidence, 0 with both
Sign: positive means that the factor raises the gene's expression
Systematic name: CPAR2_205990

CPAR2_804380, CPAR2_804410, CPAR2_804470, CPAR2_804490, CPAR2_804500, CPAR2_804510, CPAR2_804530, CPAR2_804550, CPAR2_804560, CPAR2_804570, CPAR2_804610, CPAR2_804640, CPAR2_804670, CPAR2_804730, CPAR2_804740, CPAR2_804790, CPAR2_804820, CPAR2_804830, CPAR2_804850, CPAR2_804900, CPAR2_804930, CPAR2_804970, CPAR2_805150, CPAR2_805170, CPAR2_805180,
CPAR2_805190, CPAR2_805210, CPAR2_805230, CPAR2_805250, CPAR2_805280, CPAR2_805300, CPAR2_805340, CPAR2_805380, CPAR2_805430, CPAR2_805440, CPAR2_805460, CPAR2_805510, CPAR2_805530, CPAR2_805550, CPAR2_805570, CPAR2_805590, CPAR2_805610, CPAR2_805630, CPAR2_805660, CPAR2_805730, CPAR2_805740, CPAR2_805860, CPAR2_805920, CPAR2_805930, CPAR2_805950,
CPAR2_805960, CPAR2_805990, CPAR2_806090, CPAR2_806100, CPAR2_806170, CPAR2_806210, CPAR2_806260, CPAR2_806300, CPAR2_806310, CPAR2_806320, CPAR2_806330, CPAR2_806350, CPAR2_806360, CPAR2_806390, CPAR2_806400, CPAR2_806450, CPAR2_806470, CPAR2_806500, CPAR2_806510, CPAR2_806620, CPAR2_806720, CPAR2_806730, CPAR2_806750, CPAR2_806840, CPAR2_806870,
CPAR2_806960, CPAR2_806970, CPAR2_807000, CPAR2_807040, CPAR2_807060, CPAR2_807130, CPAR2_807180, CPAR2_807200, CPAR2_807480, CPAR2_807530, CPAR2_807560, CPAR2_807570, CPAR2_807610, CPAR2_807620, CPAR2_807630, CPAR2_807670, CPAR2_807680, CPAR2_807690, CPAR2_807800, CPAR2_807840, CPAR2_807960, CPAR2_807980, CPAR2_807990, CPAR2_808040, CPAR2_808240,
CPAR2_808250, CPAR2_808260, CPAR2_808270, CPAR2_808300, CPAR2_808310, CPAR2_808320, CPAR2_808340, CPAR2_808350, CPAR2_808360, CPAR2_808370, CPAR2_808490, CPAR2_808530, CPAR2_808630, CPAR2_808670, CPAR2_808690, CPAR2_808770, CPAR2_808820, CPAR2_808830, CPAR2_808870, CPAR2_808900, CPAR2_808930, CPAR2_808990, CPAR2_809000, CPH1, CPR-C1,
CPR-C2, CYC1, CapafMp01, CapafMp02, CapafMp06, CapafMp06.1, CapafMp06.2, CapafMp10, CapafMr01, CapafMr02, DAG7, DED81, ECM42, ERG11, FAV1, FAV2, FAV3, FET3, GCF1, GCN3, GCN4, GDH3, GLC7, GLK1, HGC1,
HIS1, HIS3, HIS7, HOM2, HOM3, HSP60, ILV1, ILV5, ILV6, KRE1, LEU4, LYS1, LYS2, MDJ1, MDR1, MGE1, MGM101, MIS12, MNP1, MNT2, MRPL4, MTP1, MUP1, NUC1, OCH1,
OLE1, PCL1, PDA1, PDC11, PGA23, PGA6, PGI1, PHO15, PIF1, PLB3, RBT1, REI1, SAP7, SAPP1, SAPP2, SAPP3, SCR2, SCR3, SMF12, TPO3, TRP3, TYS1, VAS1, WSC1, XOG1,
YHM2, YWP1, ZWF1, tF(GAA)2, tN(GUU)3, tV(CAC)1, ITS1, ITS2

RNA-seq analysis - WT vs TF Deletion (indirect evidence; PMID 25233198). Strain CLIB214. Condition: Grown in SD medium with 50 mM glucose at 37 ºC to and A600 of 1. Transcription factor gene deletion. Genes positively regulated (1613):
ACO1, ADH, ALD5, ARO3, ATF1, BAT22, BCR1, BUL1, CDR1, CHA1, CIT1, COX15, CPAR2_100020, CPAR2_100030, CPAR2_100100, CPAR2_100150, CPAR2_100160, CPAR2_100290, CPAR2_100330, CPAR2_100360, CPAR2_100370, CPAR2_100420, HBT4, HBT3, CPAR2_100480,
CPAR2_100510, CPAR2_100520, CPAR2_100550, CPAR2_100560, CPAR2_100670, CPAR2_100810, CPAR2_100820, CPAR2_100940, CPAR2_101040, CPAR2_101060, CPAR2_101100, CPAR2_101130, CPAR2_101170, CPAR2_101200, CPAR2_101230, CPAR2_101250, CPAR2_101300, CPAR2_101310, CPAR2_101350, CPAR2_101370, CPAR2_101450, CPAR2_101490, CPAR2_101510, CPAR2_101520, CPAR2_101530,
CPAR2_101540, CPAR2_101570, CPAR2_101620, CPAR2_101630, CPAR2_101690, CPAR2_101730, CPAR2_101770, CPAR2_101790, CPAR2_101800, CPAR2_101810, CPAR2_101830, CPAR2_101860, CPAR2_101890, CPAR2_101910, CPAR2_101990, CPAR2_102000, CPAR2_102020, CPAR2_102040, CPAR2_102060, CPAR2_102090, CPAR2_102150, CPAR2_102190, CPAR2_102200, CPAR2_102210, CPAR2_102270,
CPAR2_102360, CPAR2_102380, CPAR2_102390, CPAR2_102400, CPAR2_102480, CPAR2_102530, CPAR2_102550, CPAR2_102560, CPAR2_102570, CPAR2_102760, CPAR2_102900, CPAR2_102920, CPAR2_102950, CPAR2_102960, CPAR2_102980, CPAR2_103020, CPAR2_103130, CPAR2_103140, CPAR2_103150, CPAR2_103160, CPAR2_103240, CPAR2_103260, CPAR2_103270, CPAR2_103300, CPAR2_103310,
CPAR2_103340, CPAR2_103360, CPAR2_103380, CPAR2_103410, CPAR2_103420, CPAR2_103430, CPAR2_103520, CPAR2_103540, CPAR2_103550, CPAR2_103580, CPAR2_103600, CPAR2_103690, CPAR2_103700, CPAR2_103760, CPAR2_103830, CPAR2_103840, CPAR2_103870, CPAR2_103920, CPAR2_104000, CPAR2_104080, CPAR2_104140, CPAR2_104170, CPAR2_104190, CPAR2_104220, CPAR2_104240,
CPAR2_104250, CPAR2_104330, CPAR2_104390, CPAR2_104430, CPAR2_104440, CPAR2_104450, CPAR2_104460, CPAR2_104530, CPAR2_104570, CPAR2_104590, CPAR2_104620, CPAR2_104670, CPAR2_104780, CPAR2_104850, CPAR2_104910, CPAR2_104920, CPAR2_104990, CPAR2_105010, CPAR2_105040, CPAR2_105060, CPAR2_105070, CPAR2_105120, CPAR2_105180, CPAR2_105210, CPAR2_105230,
CPAR2_105240, CPAR2_105300, CPAR2_105380, CPAR2_105390, CPAR2_105400, CPAR2_105480, CPAR2_105490, CPAR2_105560, CPAR2_105580, CPAR2_105590, CPAR2_105620, CPAR2_105650, CPAR2_105680, CPAR2_105690, CPAR2_105740, CPAR2_105890, CPAR2_106010, CPAR2_106015, CPAR2_106070, CPAR2_106200, CPAR2_106230, CPAR2_106260, CPAR2_106270, CPAR2_106310, CPAR2_106330,
CPAR2_106340, CPAR2_106380, CPAR2_106390, CPAR2_106500, CPAR2_106520, CPAR2_106530, CPAR2_106560, CPAR2_106570, CPAR2_106600, CPAR2_106660, CPAR2_106670, CPAR2_106680, CPAR2_106690, CPAR2_106700, CPAR2_106720, CPAR2_106770, CPAR2_106800, CPAR2_106840, CPAR2_106850, CPAR2_106870, CPAR2_106970, CPAR2_107050, CPAR2_107270, CPAR2_107280, CPAR2_107290,
CPAR2_107320, CPAR2_107330, CPAR2_107390, CPAR2_107410, CPAR2_107420, CPAR2_107450, CPAR2_107460, CPAR2_107510, CPAR2_107520, CPAR2_107560, CPAR2_107680, CPAR2_107770, CPAR2_107790, CPAR2_107840, CPAR2_108000, CPAR2_108090, CPAR2_108120, CPAR2_108170, CPAR2_108180, CPAR2_108200, CPAR2_108210, CPAR2_108220, CPAR2_108270, CPAR2_108280, CPAR2_108330,
CPAR2_108340, CPAR2_108360, CPAR2_108370, CPAR2_108480, CPAR2_108490, CPAR2_108520, CPAR2_108540, CPAR2_108570, CPAR2_108610, CPAR2_108660, CPAR2_108680, CPAR2_108690, CPAR2_108710, CPAR2_108810, CPAR2_108820, CPAR2_108840, CPAR2_108850, CPAR2_108860, CPAR2_108880, CPAR2_108910, CPAR2_108940, CPAR2_108970, CPAR2_109080, CPAR2_109090, CPAR2_109160,
CPAR2_109180, CPAR2_109240, CPAR2_109270, CPAR2_109380, CPAR2_109390, CPAR2_109400, CPAR2_109440, CPAR2_109450, CPAR2_109470, CPAR2_109490, CPAR2_109500, CPAR2_109540, CPAR2_109580, CPAR2_109590, CPAR2_109600, CPAR2_109640, CPAR2_109650, CPAR2_109670, CPAR2_109690, CPAR2_109740, CPAR2_109760, CPAR2_109800, CPAR2_109840, CPAR2_109850, CPAR2_109920,
CPAR2_109930, CPAR2_109950, CPAR2_109970, CPAR2_110020, CPAR2_110060, CPAR2_110100, CPAR2_110150, CPAR2_110240, CPAR2_110260, CPAR2_110270, CPAR2_110350, CPAR2_110370, CPAR2_110380, CPAR2_110400, CPAR2_110420, CPAR2_110440, CPAR2_110490, CPAR2_200010, CPAR2_200020, CPAR2_200030, CPAR2_200150, CPAR2_200180, CPAR2_200190, CPAR2_200200, CPAR2_200250,
CPAR2_200420, CPAR2_200570, CPAR2_200630, CPAR2_200640, CPAR2_200650, CPAR2_200660, CPAR2_200690, CPAR2_200700, CPAR2_200720, CPAR2_200730, CPAR2_200740, CPAR2_200760, UGA3, CPAR2_200830, CPAR2_200840, CPAR2_200880, CPAR2_200910, CPAR2_201020, CPAR2_201030, CPAR2_201050, CPAR2_201070, CPAR2_201120, CPAR2_201140, CPAR2_201170, CPAR2_201180,
CPAR2_201190, CPAR2_201200, CPAR2_201220, CPAR2_201240, CPAR2_201280, CPAR2_201300, CPAR2_201420, CPAR2_201500, CPAR2_201540, CPAR2_201560, CPAR2_201600, CPAR2_201610, CPAR2_201690, CPAR2_201700, CPAR2_201750, CPAR2_201810, CPAR2_201850, CPAR2_201860, CPAR2_201940, CPAR2_202070, CPAR2_202100, CPAR2_202120, CPAR2_202130, CPAR2_202180, CPAR2_202280,
CPAR2_202380, CPAR2_202390, CPAR2_202420, CPAR2_202460, CPAR2_202470, CPAR2_202490, CPAR2_202570, CPAR2_202580, CPAR2_202610, CPAR2_202620, CPAR2_202660, CPAR2_202700, CPAR2_202710, CPAR2_202770, CPAR2_202800, CPAR2_202830, CPAR2_202840, CPAR2_202850, CPAR2_202860, CPAR2_202910, CPAR2_202920, CPAR2_202930, CPAR2_202940, CPAR2_202970, CPAR2_202980,
CPAR2_203020, CPAR2_203080, CPAR2_203090, CPAR2_203110, CPAR2_203130, CPAR2_203150, CPAR2_203160, CPAR2_203270, CPAR2_203290, CPAR2_203380, CPAR2_203390, CPAR2_203430, CPAR2_203540, CPAR2_203550, CPAR2_203580, CPAR2_203610, CPAR2_203630, CPAR2_203650, CPAR2_203720, CPAR2_203730, CPAR2_203750, CPAR2_203780, CPAR2_203790, CPAR2_203810, CPAR2_203850,
CPAR2_203900, CPAR2_203910, CPAR2_203920, CPAR2_203960, CPAR2_203970, CPAR2_203980, CPAR2_204000, CPAR2_204070, CPAR2_204100, CPAR2_204110, CPAR2_204130.1, CPAR2_204170, CPAR2_204180, CPAR2_204210, CPAR2_204220, CPAR2_204270, CPAR2_204320, CPAR2_204350, CPAR2_204420, CPAR2_204430, CPAR2_204450, CPAR2_204460, CPAR2_204480, CPAR2_204500, CPAR2_204520,
CPAR2_204530, CPAR2_204540, CPAR2_204550, CPAR2_204560, CPAR2_204620, CPAR2_204630, CPAR2_204680, CPAR2_204720, CPAR2_204830, CPAR2_204950, CPAR2_205110, CPAR2_205130, CPAR2_205210, CPAR2_205240, CPAR2_205280, CPAR2_205310, CPAR2_205330, CPAR2_205350, CPAR2_205410, CPAR2_205420, CPAR2_205450, CPAR2_205480, CPAR2_205500, CPAR2_205510, CPAR2_205530,
CPAR2_205540, CPAR2_205770, CPAR2_205780, CPAR2_205800, CPAR2_205820, CPAR2_205890, CPAR2_205930, CPAR2_205980, CPAR2_206050, CPAR2_206060, CPAR2_206110, CPAR2_206170, CPAR2_206180, CPAR2_206190, CPAR2_206210, CPAR2_206250, CPAR2_206270, CPAR2_206320, CPAR2_206340, CPAR2_206390, CPAR2_206430, CPAR2_206450, CPAR2_206580, CPAR2_206590, CPAR2_206610,
CPAR2_206710, CPAR2_206720, CPAR2_206730, CPAR2_206740, CPAR2_206810, CPAR2_206820, CPAR2_206830, CPAR2_206840, CPAR2_206850, CPAR2_206880, CPAR2_206920, CPAR2_206990, CPAR2_207030, CPAR2_207040, CPAR2_207090, CPAR2_207100, CPAR2_207130, CPAR2_207140, CPAR2_207150, CPAR2_207240, CPAR2_207250, CPAR2_207300, CPAR2_207330, CPAR2_207360, CPAR2_207380,
CPAR2_207440, CPAR2_207480, CPAR2_207490, CPAR2_207500, CPAR2_207510, CPAR2_207560, CPAR2_207580, CPAR2_207630, CPAR2_207640, CPAR2_207650, CPAR2_207700, CPAR2_207730, CPAR2_207780, CPAR2_207820, CPAR2_207830, CPAR2_207840, CPAR2_207850, CPAR2_207890, CPAR2_208000, CPAR2_208020, CPAR2_208030, CPAR2_208040, CPAR2_208050, CPAR2_208060, CPAR2_208080,
CPAR2_208140, CPAR2_208210, CPAR2_208250, CPAR2_208280, CPAR2_208410, CPAR2_208500, CPAR2_208510, CPAR2_208540, CPAR2_208560, CPAR2_208590, CPAR2_208680, CPAR2_208690, CPAR2_208750, CPAR2_208760, PUT3, CPAR2_208830, CPAR2_208840, CPAR2_208860, CPAR2_208870, CPAR2_208920, CPAR2_208950, CPAR2_209060, CPAR2_209070, CPAR2_209100, CPAR2_209150,
CPAR2_209210, CPAR2_209400, CPAR2_209500, CPAR2_209600, CPAR2_209660, CPAR2_209690, CPAR2_209710, CPAR2_209750, CPAR2_209780, CPAR2_209810, CPAR2_209830, CPAR2_209850, CPAR2_209890, CPAR2_209900, CPAR2_209940, CPAR2_209950, CPAR2_209960, CPAR2_209970, CPAR2_210080, CPAR2_210150, CPAR2_210160, CPAR2_210170, CPAR2_210200, CPAR2_210230, CPAR2_210270,
CPAR2_210350, CPAR2_210360, CPAR2_210390, CPAR2_210400, CPAR2_210410, CPAR2_210420, CPAR2_210560, CPAR2_210570, CPAR2_210580, CPAR2_210590, CPAR2_210610, CPAR2_210620, CPAR2_210650, CPAR2_210690, CPAR2_210720, CPAR2_210800, CPAR2_210850, CPAR2_210890, CPAR2_210920, CPAR2_210930, CPAR2_210960, CPAR2_211040, CPAR2_211050, CPAR2_211060, CPAR2_211090,
CPAR2_211110, CPAR2_211120, CPAR2_211130, CPAR2_211150, CPAR2_211160, CPAR2_211180, CPAR2_211240, CPAR2_211270, CPAR2_211320, CPAR2_211340, CPAR2_211350, CPAR2_211400, CPAR2_211410, CPAR2_211420, CPAR2_211430, CPAR2_211460, CPAR2_211500, CPAR2_211530, CPAR2_211540, CPAR2_211650, CPAR2_211670, CPAR2_211680, CPAR2_211710, CPAR2_211770, CPAR2_211790,
CPAR2_211820, CPAR2_211830, CPAR2_211840, CPAR2_211860, CPAR2_211890, CPAR2_211990, CPAR2_212000, CPAR2_212010, CPAR2_212020, CPAR2_212030, CPAR2_212040, CPAR2_212070, CPAR2_212090, CPAR2_212130, CPAR2_212180, CPAR2_212190, CPAR2_212200, CPAR2_212220, CPAR2_212230, CPAR2_212310, CPAR2_212340, CPAR2_212530, CPAR2_212600, CPAR2_212640, CPAR2_212670,
CPAR2_212700, CPAR2_212750, CPAR2_212770, CPAR2_212840, CPAR2_212920, CPAR2_212940, CPAR2_212950, CPAR2_212980, CPAR2_213020, CPAR2_213090, CPAR2_213100, CPAR2_213110, CPAR2_213130, CPAR2_213180, CPAR2_213210, CPAR2_213310, CPAR2_213320, CPAR2_213380, CPAR2_213390, CPAR2_213440, CPAR2_213450, CPAR2_213490, CPAR2_213530, CPAR2_213570, CPAR2_213590,
CPAR2_213630, NDT80, CPAR2_213650, CPAR2_213680, CPAR2_213800, CPAR2_213810, CPAR2_213830, CPAR2_213840, CPAR2_213850, CPAR2_213930, CPAR2_214000, CPAR2_214040, CPAR2_214070, CPAR2_214090, CPAR2_214110, CPAR2_214150, CPAR2_300020, CPAR2_300040, CPAR2_300200, CPAR2_300290, CPAR2_300300, CPAR2_300350, CPAR2_300380, CPAR2_300390, CPAR2_300520,
CPAR2_300540, CPAR2_300690, CPAR2_300700, CPAR2_300710, CPAR2_300750, CPAR2_300770, CPAR2_300790, CPAR2_300810, CPAR2_300830, CPAR2_300860, CPAR2_300900, CPAR2_300930, CPAR2_300950, CPAR2_301000, CPAR2_301020, CPAR2_301030, CPAR2_301070, CPAR2_301090, CPAR2_301160, CPAR2_301170, CPAR2_301180, CPAR2_301200, CPAR2_301310, CPAR2_301320, CPAR2_301350,
CPAR2_301390, CPAR2_301450, CPAR2_301460, CPAR2_301470, CPAR2_301530, CPAR2_301550, CPAR2_301560, CPAR2_301620, CPAR2_301630, CPAR2_301640, CPAR2_301730, CPAR2_301740, CPAR2_301750, CPAR2_301780, CPAR2_301790, CPAR2_301820, CPAR2_301860, CPAR2_301880, CPAR2_301890, CPAR2_301900, CPAR2_301910, CPAR2_301920, CPAR2_301930, CPAR2_301990, PHR1,
CPAR2_302190, CPAR2_302240, CPAR2_302250, CPAR2_302260, CPAR2_302350, CPAR2_302360, CPAR2_302490, CPAR2_302510, CPAR2_302540, CPAR2_302560, CPAR2_302580, CPAR2_302590, CPAR2_302600, CPAR2_302610, CPAR2_302660, CPAR2_302690, CPAR2_302700, CPAR2_302730, CPAR2_302740, CPAR2_302750, CPAR2_302790, CPAR2_302830, CPAR2_302840, CPAR2_302860, CPAR2_302880,
CPAR2_302890, CPAR2_302900, CPAR2_302910, CPAR2_302920, CPAR2_302940, CPAR2_303010, CPAR2_303090, CPAR2_303150, CPAR2_303170, CPAR2_303200, CPAR2_303230, CPAR2_303270, CPAR2_303370, CPAR2_303390, CPAR2_303410, CPAR2_303420, CPAR2_303440, CPAR2_303450, CPAR2_303470, CPAR2_303480, CPAR2_303500, TAC1, CPAR2_303570, CPAR2_303590, CPAR2_303620,
CPAR2_303680, CPAR2_303690, CPAR2_303750, CPAR2_303760, CPAR2_303810, CPAR2_303860, CPAR2_303870, CPAR2_303930, CPAR2_303950, CPAR2_303980, CPAR2_303990, CPAR2_304020, CPAR2_304050, CPAR2_304140, CPAR2_304150, CPAR2_304200, CPAR2_304240, CPAR2_304250, CPAR2_304300, CPAR2_304340, CPAR2_400010, CPAR2_400100, CPAR2_400160, CPAR2_400170, CPAR2_400180,
CPAR2_400190, CPAR2_400210, CPAR2_400220, CPAR2_400230, CPAR2_400280, CPAR2_400330, CPAR2_400400, CPAR2_400500, CPAR2_400570, CPAR2_400580, CPAR2_400620, CPAR2_400630, CPAR2_400660, CPAR2_400700, CPAR2_400740, CPAR2_400770, CPAR2_400790, CPAR2_400850, CPAR2_400870, CPAR2_401040, CPAR2_401070, CPAR2_401090, CPAR2_401110, CPAR2_401160, CPAR2_401180,
CPAR2_401300, CPAR2_401330, CPAR2_401360, CPAR2_401400, CPAR2_401450, CPAR2_401470, CPAR2_401480, CPAR2_401490, CPAR2_401540, CPAR2_401550, CPAR2_401650, CPAR2_401660, CPAR2_401700, CPAR2_401710, CPAR2_401800, CPAR2_401820, CPAR2_401830, CPAR2_401970, CPAR2_401980, CPAR2_401990, CPAR2_402030, CPAR2_402040, CPAR2_402050, CPAR2_402080, CPAR2_402090,
CPAR2_402140, CPAR2_402230, CPAR2_402250, CPAR2_402260, CPAR2_402270, CPAR2_402300, CPAR2_402330, CPAR2_402390, CPAR2_402410, CPAR2_402480, CPAR2_402490, CPAR2_402510, CPAR2_402520, CPAR2_402650, CPAR2_402660, CPAR2_402690, CPAR2_402700, CPAR2_402710, CPAR2_402750, CPAR2_402760, CPAR2_402800, CPAR2_402840, CPAR2_402860, CPAR2_402900, CPAR2_402980,
CPAR2_403010, CPAR2_403040, CPAR2_403140, CPAR2_403150, CPAR2_403220, CPAR2_403260, CPAR2_403270, CPAR2_403330, CPAR2_403350, CPAR2_403400, CPAR2_403420, CPAR2_403540, CPAR2_403550, CPAR2_403560, CPAR2_403600, CPAR2_403640, CPAR2_403660, CPAR2_403680, CPAR2_403780, CPAR2_403800, CPAR2_403810, CPAR2_403820, CPAR2_403880, CPAR2_403920, CPAR2_403950,
CPAR2_403960, CPAR2_403980, CPAR2_404000, CPAR2_404020, CPAR2_404080, CPAR2_404090, CPAR2_404100, CPAR2_404130, CPAR2_404140, CPAR2_404210, CPAR2_404300, CPAR2_404330, CPAR2_404370, CPAR2_404390, CPAR2_404400, CPAR2_404410, CPAR2_404460, CPAR2_404470, CPAR2_404490, CPAR2_404550, CPAR2_404660, CPAR2_404710, CPAR2_404720, CPAR2_404740, ALS6,
CPAR2_404980, CPAR2_405030, CPAR2_405070, CPAR2_405090, CPAR2_405160, CPAR2_405190, CPAR2_405210, CPAR2_405240, CPAR2_405250, CPAR2_405260, CPAR2_405270, CPAR2_405280, CPAR2_405340, CPAR2_405400, CPAR2_405420, CPAR2_405460, CPAR2_405470, NCE102, CPAR2_405540, CPAR2_405580, CPAR2_405600, CPAR2_405620, CPAR2_405660, CPAR2_405690, CPAR2_405695,
CPAR2_405700, CPAR2_405750, CPAR2_405760, CPAR2_405770, CPAR2_405790, CPAR2_405800, CPAR2_405810, CPAR2_405830, CPAR2_405850, CPAR2_405870, CPAR2_405990, CPAR2_406010, CPAR2_406200, CPAR2_406250, CPAR2_406290, CPAR2_406300, CPAR2_406330, CPAR2_406360, CPAR2_406410, CPAR2_406430, OSC1, CPAR2_406460, CPAR2_406510, CPAR2_406540, CPAR2_406550,
CPAR2_406640, CPAR2_406680, CPAR2_406690, CPAR2_406710, CPAR2_406740, CPAR2_406870, CPAR2_406900, CPAR2_406980, CPAR2_406990, CPAR2_407100, CPAR2_407130, CPAR2_407140, CPAR2_407170, CPAR2_407200, CPAR2_407230, CPAR2_407240, CPAR2_407270, CPAR2_407280, CPAR2_407310, CPAR2_407320, CPAR2_407360, CPAR2_407390, CPAR2_407440, CPAR2_407450, CPAR2_407470,
CPAR2_407520, CPAR2_407530, CPAR2_407560, CPAR2_407600, CPAR2_407610, CPAR2_407630, CPAR2_407640, CPAR2_407830, CPAR2_407860, CPAR2_407970, CPAR2_407990, CPAR2_500050, CPAR2_500120, CPAR2_500200, CPAR2_500210, CPAR2_500240, CPAR2_500250, CPAR2_500260, CPAR2_500280, CPAR2_500310, CPAR2_500340, CPAR2_500360, CPAR2_500370, CPAR2_500390, CPAR2_500410,
CPAR2_500490, CPAR2_500500, CPAR2_500520, CPAR2_500580, CPAR2_500640, CPAR2_500680, CPAR2_500700, CPAR2_500730, CPAR2_500740, CPAR2_500750, CPAR2_500770, CPAR2_500820, CPAR2_500840, CPAR2_500870, CPAR2_500880, CPAR2_500970, CPAR2_501100, CPAR2_501120, CPAR2_501180, CPAR2_501190, CPAR2_501200, CPAR2_501210, CPAR2_501220, CPAR2_501230, CPAR2_501250,
CPAR2_501280, CPAR2_501290, CPAR2_501310, CPAR2_501350, CPAR2_501470, CPAR2_501500, CPAR2_501520, CPAR2_501530, CPAR2_501570, CPAR2_501580, CPAR2_501720, CPAR2_501740, CPAR2_501760, CPAR2_501800, CPAR2_501810, CPAR2_501870, CPAR2_501900, CPAR2_502150, CPAR2_502170, CPAR2_502340, CPAR2_502400, CPAR2_502460, CPAR2_502500, CPAR2_502510, CPAR2_502560,
CPAR2_502590, CPAR2_502600, CPAR2_502650, CPAR2_502670, CPAR2_502710, CPAR2_502770, CPAR2_502780, CPAR2_502790, CPAR2_502800, CPAR2_502810, CPAR2_502820, CPAR2_502870, CPAR2_502920, CPAR2_502960, CPAR2_503040, CPAR2_503070, CPAR2_503210, CPAR2_503310, CPAR2_503340, CPAR2_503380, CPAR2_503400, CPAR2_503500, CPAR2_503590, CPAR2_503610, CPAR2_503680,
CPAR2_503690, CPAR2_503750, CPAR2_503800, CPAR2_503840, CPAR2_503880, CPAR2_503890, CPAR2_503950, CPAR2_503980, CPAR2_504010, CPAR2_504030, CPAR2_504050, CPAR2_504060, CPAR2_504080, CPAR2_504090, CPAR2_504130, CPAR2_504150, CPAR2_600010, CPAR2_600030, CPAR2_600040, CPAR2_600070, CPAR2_600080, CPAR2_600090, CPAR2_600160, CPAR2_600190, CPAR2_600230,
CPAR2_600260, CPAR2_600270, CPAR2_600300, CPAR2_600330, CPAR2_600410, CPAR2_600460, CPAR2_600490, CPAR2_600530, CPAR2_600570, CPAR2_600610, CPAR2_600650, CPAR2_600670, CPAR2_600710, CPAR2_600750, CPAR2_600760, CPAR2_600790, CPAR2_600810, CPAR2_600820, CPAR2_600860, CPAR2_600870, CPAR2_600930, CPAR2_600940, CPAR2_600950, CPAR2_600960, CPAR2_600970,
CPAR2_600980, CPAR2_600990, ARR3, CPAR2_601080, CPAR2_601090, CPAR2_601120, CPAR2_601180, CPAR2_601190, CPAR2_601350, CPAR2_601360, CPAR2_601390, CPAR2_601560, CPAR2_601580, CPAR2_601640, CPAR2_601650, CPAR2_601710, CPAR2_601730, CPAR2_601780, CPAR2_601810, CPAR2_601820, CPAR2_601890, CPAR2_601900, CPAR2_601970, CPAR2_602000, CPAR2_602050,
CPAR2_602120, CPAR2_602200, CPAR2_602240, CPAR2_602270, CPAR2_602350, CPAR2_602420, CPAR2_602440, CPAR2_602450, CPAR2_602500, CPAR2_602510, CPAR2_602540, CPAR2_602560, CPAR2_602570, CPAR2_602590, CPAR2_602600, CPAR2_602620, CPAR2_602670, CPAR2_602690, CPAR2_602730, CPAR2_602740, CPAR2_602750, CPAR2_602760, CPAR2_602830, CPAR2_602860, CPAR2_602910,
CPAR2_602930, CPAR2_602940, MDR1B, CPAR2_603030, CPAR2_603050, CPAR2_603100, CPAR2_603110, CPAR2_603160, CPAR2_603170, CPAR2_603220, CPAR2_603300, CPAR2_603320, CPAR2_603350, CPAR2_603360, CPAR2_603420, CPAR2_603450, CPAR2_603460, CPAR2_603470, CPAR2_603500, CPAR2_603610, CPAR2_603620, CPAR2_603650, CPAR2_603770, CPAR2_603780, CPAR2_603790,
CPAR2_700010, CPAR2_700070, CPAR2_700080, CPAR2_700090, CPAR2_700180, CPAR2_700280, CPAR2_700300, CPAR2_700330, CPAR2_700350, CPAR2_700390, CPAR2_700460, CPAR2_700470, CPAR2_700500, CPAR2_700520, CPAR2_700700, CPAR2_700710, CPAR2_700750, CPAR2_700760, CPAR2_700790, CPAR2_700880, CPAR2_700920, CPAR2_701020, CPAR2_701110, CPAR2_701390, CPAR2_701510,
CPAR2_701650, CPAR2_701660, CPAR2_701830, CPAR2_701900, CPAR2_701970, CPAR2_702090, CPAR2_702510, CPAR2_702550, CPAR2_702570, CPAR2_702810, CPAR2_702860, CPAR2_702900, CPAR2_702910, CPAR2_702930, CPAR2_702940, CPAR2_702980, CPAR2_703010, CPAR2_703050, CPAR2_703260, CPAR2_703330, CPAR2_703370, CPAR2_703450, CPAR2_703460.1, CPAR2_703530, CPAR2_703580,
CPAR2_703610, CPAR2_703620, CPAR2_703730, CPAR2_703760, CPAR2_703950, CPAR2_704080, CPAR2_704100, CPAR2_704270, CPAR2_704290, CPAR2_704370, CPAR2_800010, CPAR2_800020, REP1, CPAR2_800100, CPAR2_800170, CPAR2_800250, CPAR2_800260, CPAR2_800290, CPAR2_800360, CPAR2_800390, CPAR2_800440, CPAR2_800490, CPAR2_800510, CPAR2_800520, CPAR2_800530,
CPAR2_800540, CPAR2_800560, CPAR2_800570, CPAR2_800610, CPAR2_800660, CPAR2_800700, CPAR2_800720, CPAR2_800790, CPAR2_800810, CPAR2_800830, CPAR2_800860, DAL81, CPAR2_800980, CPAR2_801020, CPAR2_801030, CPAR2_801040, CPAR2_801060, CPAR2_801070, CPAR2_801100, CPAR2_801150, CPAR2_801210, CPAR2_801240, CPAR2_801250, CPAR2_801260, CPAR2_801270,
CPAR2_801390, CPAR2_801450, CPAR2_801460, CPAR2_801470, CPAR2_801480, CPAR2_801490, CPAR2_801500, CPAR2_801510, CPAR2_801540, CPAR2_801570, CPAR2_801690, CPAR2_801700, CPAR2_801720, CPAR2_801730, CPAR2_801810, CPAR2_801820, CPAR2_801830, CPAR2_801850, CPAR2_801910, CPAR2_801940, CPAR2_802030, CPAR2_802040, CPAR2_802050, CPAR2_802070, CPAR2_802090,
CPAR2_802100, CPAR2_802170, CPAR2_802190, CPAR2_802210, CPAR2_802220, CPAR2_802270, CPAR2_802300, CPAR2_802410, CPAR2_802440, CPAR2_802470, CPAR2_802500, CPAR2_802560, CPAR2_802600, CPAR2_802630, CPAR2_802660, CPAR2_802710, CPAR2_802720, CPAR2_802750, CPAR2_802780, CPAR2_802790, CPAR2_802820, CPAR2_802840, CPAR2_802960, CPAR2_802990, CPAR2_803020,
CPAR2_803110, CPAR2_803130, CPAR2_803160, CPAR2_803170, CPAR2_803180, CPAR2_803240, CPAR2_803280, CPAR2_803320, CPAR2_803330, CPAR2_803340, CPAR2_803370, CPAR2_803490, CPAR2_803500, CPAR2_803510, CPAR2_803520, CPAR2_803600, CPAR2_803700, CPAR2_803730, CPAR2_803790, CPAR2_803800, CPAR2_803860, CPAR2_803990, CPAR2_804020, FKS2, CPAR2_804040,
CPAR2_804050, CPAR2_804060, CPAR2_804070, CPAR2_804170, CPAR2_804200, CPAR2_804210, CPAR2_804220, CPAR2_804240, CPAR2_804250, CPAR2_804280, CPAR2_804290, CPAR2_804350, CPAR2_804370, CPAR2_804390, CPAR2_804430, CPAR2_804540, CPAR2_804580, CPAR2_804630, CPAR2_804660, CPAR2_804700, CPAR2_804720, CPAR2_804770, CPAR2_804780, CPAR2_804840, CPAR2_804860,
CPAR2_804870, CPAR2_804890, CPAR2_804910, CPAR2_804940, CPAR2_804950, CPAR2_804980, CPAR2_805000, CPAR2_805010, CPAR2_805020, CPAR2_805040, CPAR2_805070, CPAR2_805080, CPAR2_805160, CPAR2_805240, CPAR2_805360, CPAR2_805390, CPAR2_805400, CPAR2_805410, CPAR2_805420, CPAR2_805480, CPAR2_805490, CPAR2_805500, CPAR2_805520, CPAR2_805560, CPAR2_805580,
CPAR2_805650, CPAR2_805690, CPAR2_805700, CPAR2_805710, CPAR2_805760, CPAR2_805790, CPAR2_805850, CPAR2_805890, CPAR2_805900, CPAR2_805970, CPAR2_806000, CPAR2_806010, CPAR2_806020, CPAR2_806110, CPAR2_806140, CPAR2_806180, CPAR2_806190, CPAR2_806240, CPAR2_806410, CPAR2_806550, CPAR2_806610, CPAR2_806640, CPAR2_806700, CPAR2_806710, CPAR2_806760,
CPAR2_806830, CPAR2_806910, CPAR2_806940, CPAR2_807010, CPAR2_807070, CPAR2_807080, CPAR2_807090, CPAR2_807100, CPAR2_807170, CPAR2_807210, CPAR2_807230, CPAR2_807240, CPAR2_807250, CPAR2_807290, CPAR2_807300, CPAR2_807320, CPAR2_807340, CPAR2_807360, CPAR2_807370, CPAR2_807430, CPAR2_807440, CPAR2_807460, CPAR2_807470, CPAR2_807490, CPAR2_807500,
CPAR2_807510, CPAR2_807580, CPAR2_807590, CPAR2_807600, CPAR2_807660, CPAR2_807700, CPAR2_807710, CPAR2_807720, CPAR2_807750, CPAR2_807760, CPAR2_807790, CPAR2_807810, CPAR2_807820, CPAR2_807830, CPAR2_808050, CPAR2_808060, CPAR2_808100, CPAR2_808110, CPAR2_808130, CPAR2_808140, CPAR2_808150, CPAR2_808170, CPAR2_808280, CPAR2_808290, CPAR2_808380,
CPAR2_808410, CPAR2_808460, CPAR2_808470, CPAR2_808510, CPAR2_808580, CPAR2_808590, CPAR2_808640, CPAR2_808680, CPAR2_808710, CPAR2_808750, CPAR2_808760, CPAR2_808790, CPAR2_808800, PLB51, CPAR2_808960, CPAR2_809020, CPAR2_809050, CPAR2_809060, CUP9, DAC1, ECM331, FCY23, FPH1, FRP1, GAD1,
GAL1, GAL10, GAL102, GAL7, GCV2, GRP2, HDX1, HGT10, HIP1, HIS4, ICL1, ILS1, KAR2, LAG1, LIP1, LPG20, MLS1, MLT1, MNX1, MNX3, MRR1, NCE103, NTC1, PGA30, PTR2,
RHD3, RPO41, SADH, SCH9, SFC1, SLS1, STP4, TNA1, TRP4, TRP5, VID27, tG(GCC)2, tS(AGA)1
